4-hydroxy-3-hexanone propanal-lyase (propanal-forming)
KEGG reaction R00038

## Equation
2 Propanal <=> 4-Hydroxyhexan-3-one

## Compounds
* Propanal (C00479, C3H6O)
* 4-Hydroxyhexan-3-one (C02948, C6H12O2)

## Substrate-product pairs
* Propanal / 4-Hydroxyhexan-3-one (RC00919)
* Propanal / 4-Hydroxyhexan-3-one (RC02325)

## Enzymes
* propioin synthase (EC 4.1.2.35)

## Cross-references
* RHEA: 11103
